Organism: Homo sapiens

Regulation collected from pathway and interaction resources:
1. CMA1 (Chymase) activates [this gene product] [HPRD, SIGNOR; PMID 9257865]
2. KEL (Kell blood group glycoprotein) activates [this gene product] [HPRD, SIGNOR; PMID 10438732]
3. Signalling regulators without a cited paper, each inhibits [this gene product]: NPPA [Wang]
4. CTNNB1 (Catenin beta-1) induces transcription of [this gene product] [TFactS; PMID 12782598]
5. E2F4 (Transcription factor E2F4) regulates transcription of [this gene product] [HTRIdb; PMID 17531812]
6. ESR1 (Estrogen receptor) induces transcription of [this gene product] [DoRothEA-A, HTRI, HTRIdb, PAZAR, DoRothEA confidence A; PMID 20034404]
7. Cleavage at Trp117 by KEL [SIGNOR; PMID 10438732]
8. Cleavage at Tyr127 by CMA1 [SIGNOR; PMID 9257865]

Intercellular roles and location: extracellular, intracellular, ligand, secreted

Target: EDN3
Identifier: P14138
Protein name: Endothelin-3